Target: GRSF1
Organism: Homo sapiens
Identifier: Q12849
Protein name: G-rich sequence factor 1

Regulation collected from pathway and interaction resources:
1. FOXP3 (Forkhead box protein P3) regulates transcription of GRSF1 [HTRIdb; PMID 20554955]

Intercellular roles and location: intracellular